Fatty acid biosynthesis in Clostridium perfringens (strain ATCC 13124 / DSM 756 / JCM 1290 / NCIMB 6125 / NCTC 8237 / Type A)

Class: Lipid metabolism

Member: Acyl carrier protein, gene acpP (CPF_1973), UniProt Q0TPN4
  Location: Cytoplasm
  Function: Carrier of the growing fatty acid chain in fatty acid biosynthesis.
  Evidence for the pathway: by sequence model
Member: Beta-ketoacyl-[acyl-carrier-protein] synthase III, gene fabH (CPF_1324), UniProt Q0TRH0, EC 2.3.1.180
  malonyl-[ACP] + acetyl-CoA + H(+) = 3-oxobutanoyl-[ACP] + CO2 + CoA [RHEA:12080]
  Location: Cytoplasm
  Function: Catalyzes the condensation reaction of fatty acid synthesis by the addition to an acyl acceptor of two carbons from malonyl-ACP. Catalyzes the first condensation reaction which initiates fatty acid synthesis and may therefore play a role in governing the total rate of fatty acid production. Possesses both acetoacetyl-ACP synthase and acetyl transacylase activities. Its substrate specificity determines the biosynthesis of branched-chain and/or straight-chain of fatty acids.
  Evidence for the pathway: by sequence model
Member: Trans-2-enoyl-CoA reductase [NADH], gene fabV (CPF_2331), UniProt Q0TNN6, EC 1.3.1.44
  a 2,3-saturated acyl-CoA + NAD(+) = a (2E)-enoyl-CoA + NADH + H(+) [RHEA:18177]
  Evidence for the pathway: by sequence model
